Curated chemical-gene interactions, Comparative Toxicogenomics Database
Organism: Rattus norvegicus

The compound metabolite results in increased expression of mRNA:
- Hdc, Slc25a25 (PMID 29357290)

Effects on cell and tissue processes:
- the compound affects calcium ion homeostasis, in Cerebral Cortex, Microsomes (PMID 30056177)
- Thapsigargin inhibits the reaction [the compound affects calcium ion homeostasis], in Cerebral Cortex, Microsomes (PMID 30056177)
- the compound results in increased negative regulation of axon extension, in Hippocampus, Neurons, Neuroglia, Cells, Cultured (PMID 28003438)
- FLA 365 inhibits the reaction [the compound results in increased negative regulation of axon extension], in Hippocampus, Neurons, Neuroglia, Cells, Cultured (PMID 28003438)
- RYR2 affects the reaction [the compound results in increased negative regulation of axon extension], in Hippocampus, Neurons, Neuroglia, Cells, Cultured (PMID 28003438)

Compound: 2,2',4,5'-tetrabromodiphenyl ether (MeSH C572625)
